One subsystem of iCHOv1, a genome-scale metabolic model of Cricetulus griseus: 17 reactions and 17 genes.

1. Alanine---glyoxylate aminotransferase, EC 2.6.1.44
   L-Alanine + Glyoxylate -> Glycine + Pyruvate  (mitochondria)
   Genes: Agxt2 or Etnppl

2. Alanine---glyoxylate aminotransferase, glyoxysome, EC 2.6.1.44
   L-Alanine + Glyoxylate -> Glycine + Pyruvate  (peroxisome/glyoxysome)
   Genes: Agxt

3. L-asparaginase (mitochondrial), EC 3.5.1.38, 3.5.5.4, 3.5.1.1
   L-Asparagine + H2O -> L-Aspartate + Ammonium  (mitochondria)
   Genes: Asrgl1

4. Aspartate N-acetyltransferase, mitochondrial, EC 2.3.1.17
   Acetyl-CoA + L-Aspartate -> N-Acetyl-L-aspartate + CoA + H+  (mitochondria)
   Genes: Aspnat

5. Aspartate transaminase, EC 2.6.1.1
   2-Oxoglutarate + L-Aspartate <-> L-Glutamate + Oxaloacetate  (mitochondria)
   Genes: Got2

6. D-aspartate oxidase, peroxisomal, EC 1.4.3.1, 1.4.3.15
   D-Aspartate + H2O + O2 -> Hydrogen peroxide + Ammonium + Oxaloacetate  (peroxisome/glyoxysome)
   Genes: Ddo

7. N-Acetyl-L-aspartate amidohydrolase, EC 3.5.1.15, 3.5.1.14
   N-Acetyl-L-aspartate + H2O -> Acetate + L-Aspartate  (cytosol)
   Genes: Acy3 or Aspa

8. RE2642, EC 3.5.1.14
   N-acetyl-L-alanine + H2O <-> Acetate + L-Alanine  (cytosol)

9. RE1473
   L-Alanine + Reduced glutathione <-> Gama-L-glutamyl-L-alanine + Cys Gly  (cytosol)

10. Argininosuccinate synthase, EC 6.3.4.5
   L-Aspartate + ATP + L-Citrulline -> AMP + N(omega)-(L-Arginino)succinate + H+ + Diphosphate  (cytosol)
   Genes: Ass1

11. Argininosuccinate lyase, EC 4.3.2.1
   N(omega)-(L-Arginino)succinate <-> L-Arginine + Fumarate  (cytosol)
   Genes: Asl

12. Asparagine synthase (glutamine-hydrolysing), EC 6.3.5.4
   L-Aspartate + ATP + L-Glutamine + H2O -> AMP + L-Asparagine + L-Glutamate + H+ + Diphosphate  (cytosol)
   Genes: Asns

13. L-asparaginase, EC 3.5.1.38, 3.5.5.4, 3.5.1.1
   L-Asparagine + H2O -> L-Aspartate + Ammonium  (cytosol)
   Genes: Asrgl1

14. L-aspartate oxidase, EC 1.4.3.2, 1.4.3.16
   L-Aspartate + H2O + O2 -> Hydrogen peroxide + Ammonium + Oxaloacetate  (cytosol)
   Genes: LOC100753207 or Il4i1

15. Aspartate transaminase, EC 2.6.1.1
   2-Oxoglutarate + L-Aspartate <-> L-Glutamate + Oxaloacetate  (cytosol)
   Genes: Got1 or Got1l1

16. RE2031
   Acetyl-CoA + L-Alanine <-> N-acetyl-L-alanine + CoA + H+  (mitochondria)

17. 2-Oxoglutaramate amidohydrolase Glutamate metabolism EC:3.5.1.3, EC 3.5.1.111
   2-oxoglutaramate + H2O -> 2-Oxoglutarate + Ammonium  (cytosol)
   Genes: Nit2

Genes: Agxt2, Etnppl, Agxt, Asl, Ass1, Asrgl1, Asns, Aspnat, LOC100753207, Il4i1, Got1, Got1l1, Got2, Ddo, Acy3, Aspa, Nit2

Subsystem: ALANINE AND ASPARTATE METABOLISM